Caption: TRPM2‐dependent molecular mechanisms for delayed neuronal death. Two distinctive TRPM2‐mediated molecular mechanisms for delayed neuronal death leading to ischaemia‐reperfusion brain damage have been proposed. A, Elevated generation of reactive oxygen species (ROS) during ischaemia‐reperfusion and subsequent activation of the TRPM2 channel in hippocampal neurons induce down‐regulation of the GluNA2‐containing NMDAR‐mediated survival signalling pathway and up‐regulation of the GluNB2‐containing NMDAR‐mediated death‐promoting signalling pathways, resulting in neuronal death. B, Elevated ROS during reperfusion following transient ischaemia stimulates NADPH‐dependent oxidases (NOX)‐mediated ROS generation. ROS causes lysosomal loss and dysfunction and release of Zn2+, elevating the cytosolic Zn2+ level. ROS also induces activation of the TRPM2 channel in the mitochondria as well as on the cell surface via promoting ADPR generation catalysed by poly(ADPR) polymerase (PARP) and poly(ADPR) glycohydrolase (PARG) in the nucleus. Activation of the TRPM2 channel in the mitochondria increases mitochondrial uptake of Zn2+ that triggers mitochondrial loss and dysfunction and mitochondrial ROS generation. Therefore, activation of the TRPM2 channel sets in motion a positive feedback mechanism ultimately drives lysosomal and mitochondrial dysfunction and neuronal death
Paper: TRPM2 channel: A novel target for alleviating ischaemia‐reperfusion, chronic cerebral hypo‐perfusion and neonatal hypoxic‐ischaemic brain damage. Chendi Mai, et al. J Cell Mol Med. 2020 Jan;24(1):4-12. PMC6933339, F2
Pathway figure: TRPM2‐dependent molecular mechanisms for delayed neuronal death
